Regulon: NagR regulon
Organism: Clostridium hiranonis DSM 13275
Source: RegPrecise 3
Regulator type: Transcription factor
Size: 3 genes in 1 operons
Method: comparative genomics reconstruction; positions are relative to the first gene's start codon
Biological process: N-acetylglucosamine utilization
Regulator family: GntR/Others
Regulator locus tag: CLOHIR_01904
Regulog: NagR - Clostridia-2

Regulated operons:
Operon nagR-nagA-nagB
  Site: TAATTGGTATAGACCAAAAT at -36 (score 5.9)
  nagR (CLOHIR_01904): Transcriptional regulator of N-Acetylglucosamine utilization, GntR family
  nagA (CLOHIR_01905): N-acetylglucosamine-6-phosphate deacetylase (EC 3.5.1.25)
  nagB (CLOHIR_01906): Glucosamine-6-phosphate deaminase (EC 3.5.99.6)
